Baruol synthase (BARS1, UniProt O23390)

Organism: Arabidopsis thaliana
EC: 5.4.99.57

Function
Converts oxidosqualene to baruol (90%) and 22 minor products.

Reactions catalysed
(S)-2,3-Epoxysqualene => Baruol